Source: MetaCyc pathway diagram

Processes:
1. a fatty aldehyde + H2O + NAD+ => 2 H+ + a fatty acid + NADH
   catalysed by: fatty aldehyde dehydrogenase [multifunctional] (50-kDa subunit, 70-kDa subunit); fatty aldehyde dehydrogenase [peroxisomal membrane]
2. NADPH + a fatty acid + H+ + O2 => NADP+ + H2O + an ω-hydroxy fatty acid
3. an ω-hydroxy fatty acid + O2 => an ω-oxo fatty acid + hydrogen peroxide
   catalysed by: ω-hydroxy fatty acid oxidase / long-chain fatty alcohol oxidase; long-chain-alcohol oxidase [multifunctional]
4. H2O + NAD+ + an ω-oxo fatty acid => 2 H+ + NADH + an α,ω-dicarboxylate
5. a long-chain alkane + a reduced [NADPH-hemoprotein reductase] + O2 => an oxidized [NADPH-hemoprotein reductase] + H2O + a long-chain alcohol
   catalysed by: CYP52A3-A [endoplasmic reticulum membrane]
6. O2 + a long-chain alcohol => hydrogen peroxide + a long-chain aldehyde
   catalysed by: long-chain-alcohol oxidase [multifunctional]; ω-hydroxy fatty acid oxidase / long-chain fatty alcohol oxidase

Pathway name: alkane oxidation

Identifier: PWY-2724
